Target: PSTPIP2
Organism: Homo sapiens
Identifier: Q9H939
Protein name: Proline-serine-threonine phosphatase-interacting protein 2

Regulation collected from pathway and interaction resources:
1. ATR (Serine/threonine-protein kinase ATR) acts on PSTPIP2 [SPIKE; PMID 18077418]
2. AR (Androgen receptor) regulates transcription of PSTPIP2 [HTRIdb; PMID 20610535]
3. TP73 (Tumor protein p73) regulates transcription of PSTPIP2 [HTRIdb; PMID 21245298]
4. Binding partners, no direction known: PTPN12 [HINT, HPRD; PMID 27880917, 33961781, 9804817]

Intercellular roles and location: intracellular, intracellular intercellular related